Relations of Homo sapiens RIOX2 in Comparative Toxicogenomics Database, through Pathway Commons
This database curates links between chemicals and genes. Its gene-to-gene pairs are inferred by rule, often only because both genes are linked to the same chemical, so the cited papers may not show a direct effect.

RIOX2 has its expression controlled by MAPK9 [PMID 24434654]; MIR21 [PMID 24434654]; NOG [PMID 27188386]; STAT3 [PMID 24434654].
RIOX2 is affected by (-)-epigallocatechin 3-gallate [PMID 22079256]; 1-nitropyrene [PMID 19041380]; 17beta-estradiol [PMID 22574217, 31614463]; 2,2',4,4'-Tetrabromodiphenyl ether [PMID 31675489]; 2,4,6-tribromophenol [PMID 31675489]; 4,4'-sulfonyldiphenol [PMID 31601247]; CGP 52608 [PMID 28238834]; Lactic Acid [PMID 30851411]; aflatoxin B1 [PMID 27153756]; all-trans-retinoic acid [PMID 33167477]; anthra[1,9-cd]pyrazol-6(2H)-one [PMID 24434654]; aristolochic acid A [PMID 33212167]; arsenic trichloride [PMID 24434654]; butanal [PMID 26079696]; cobalt dichloride [PMID 19320972, 19376846]; coumestrol [PMID 19167446]; cyclosporin A [PMID 20106945, 27989131]; dorsomorphin [PMID 27188386]; ethyl methanesulfonate [PMID 23649840]; formaldehyde [PMID 23649840]; hydrogen peroxide [PMID 20044591]; isotretinoin [PMID 20436886]; methyl methanesulfonate [PMID 23649840]; methylmercury chloride [PMID 28001369]; paracetamol [PMID 21420995].
RIOX2 is affected by perfluorononanoic acid [PMID 32588087]; phenobarbital [PMID 19159669]; phenylmercury acetate [PMID 26272509, 27188386]; potassium chromate [PMID 22079256]; ribonucleotide; silicon dioxide [PMID 15897898]; stattic [PMID 24434654]; trichostatin A [PMID 24935251, 26272509, 27188386, 28542535]; valproic acid [PMID 23179753, 24383497, 24935251, 26272509, 27188386]; wortmannin [PMID 24434654].
RIOX2 is in a complex with RORA.